Relations between molecules in a Saccharomyces cerevisiae pathway from KEGG.
Pathway Commons derived these pairs by rule from the database's reactions. Any PMIDs belong to those reactions, and may not test the pair.

- MDH1 catalyses a step that precedes the step catalysed by PCK1.
- PCK1 catalyses a step that precedes the step catalysed by MDH1.
- (R)-S-lactoylglutathione is consumed under control of GLO1.
- Each of glutathione, methylglyoxal is consumed under control of GLO1 [PMID 9705294].
- oxaloacetic acid is consumed under control of MDH1, PCK1.
- (S)-malic acid is consumed under control of MDH1 [PMID 9792106, 16740313].
- phosphoenolpyruvic acid is consumed under control of PCK1.
- acetaldehyde is used to produce acetic acid [PMID 224930, 10631996].
- coenzyme A is used to produce acetyl-CoA [PMID 1371749, 1679347, 2188967, 3709573, 8656081, 10679936 and 14 more]; adenosine 5'-monophosphate [PMID 5862532, 7061494, 10198260, 10434065, 10479480, 10548543 and 17 more]; 2-oxoglutaric acid, Enzyme N6-(dihydrolipoyl)lysine.
- acetyl-CoA is used to produce coenzyme A [PMID 1339386, 2351134, 3709573, 4721607, 7911016, 7913309 and 46 more]; acetic acid [PMID 10092594, 16756494]; malonyl-CoA [PMID 7732023, 16854592, 18455495]; 5'-acetylphosphoadenosine, Homocitrate, [Dihydrolipoyllysine-residue acetyltransferase] S-acetyldihydrolipoyllysine.
- acetic acid is used to produce 5'-acetylphosphoadenosine, acetaldehyde.
- malonyl-CoA is used to produce ATP, acetyl-CoA, hydrogencarbonate.
- (R)-S-lactoylglutathione is used to produce glutathione [PMID 8550579, 10508780, 15117945]; (R)-lactic acid, methylglyoxal.
- Each of ferricytochrome c, (R)-lactic acid, (S)-lactic acid is used to produce ferrocytochrome c, pyruvic acid.
- adenosine 5'-monophosphate is used to produce 5'-acetylphosphoadenosine, coenzyme A.
- glutathione is used to produce (R)-S-lactoylglutathione [PMID 9705294].
- nucleoside diphosphate is used to produce nucleoside triphosphate [PMID 11277919]; pyruvic acid.
- ferrocytochrome c is used to produce (S)-lactic acid, ferricytochrome c.
- methylglyoxal is used to produce (R)-S-lactoylglutathione [PMID 9705294]; Lactaldehyde.
- nucleoside triphosphate is used to produce nucleoside diphosphate [PMID 8955160, 9675246, 10470077, 10681547, 10866813, 11927941 and 8 more]; phosphoenolpyruvic acid.
- hydrogencarbonate is used to produce malonyl-CoA [PMID 7732023, 16854592, 18455495]; oxaloacetic acid.
- Homocitrate is used to produce 2-oxoglutaric acid, acetyl-CoA.
- Lactaldehyde is used to produce propane-1,2-diol.
- oxaloacetic acid is used to produce ATP, hydrogencarbonate, phosphoenolpyruvic acid; (S)-malic acid [PMID 9792106, 16740313]; pyruvic acid [PMID 15551868, 21878618, 25575590, 28286170].
- (S)-malic acid is used to produce oxaloacetic acid [PMID 9792106, 16740313]; pyruvic acid [PMID 1935931, 1993674, 7818469, 12121650, 12962632, 14596586 and 5 more].
- 2-oxoglutaric acid is used to produce Homocitrate, coenzyme A.
- pyruvic acid is used to produce (S)-lactic acid, (S)-malic acid, 2-(1-hydroxyethyl)thiamine diphosphate, ferricytochrome c, nucleoside diphosphate, phosphoenolpyruvic acid; oxaloacetic acid [PMID 10229653, 12437512].
- 5'-acetylphosphoadenosine is used to produce ATP, acetic acid, acetyl-CoA, adenosine 5'-monophosphate.
- phosphoenolpyruvic acid is used to produce ATP, nucleoside triphosphate, oxaloacetic acid, pyruvic acid.
- Enzyme N6-(lipoyl)lysine is used to produce [Dihydrolipoyllysine-residue acetyltransferase] S-acetyldihydrolipoyllysine, thiamine(1+) diphosphate.
- Enzyme N6-(dihydrolipoyl)lysine is used to produce Enzyme N6-(lipoyl)lysine, [Dihydrolipoyllysine-residue acetyltransferase] S-acetyldihydrolipoyllysine, coenzyme A.
- [Dihydrolipoyllysine-residue acetyltransferase] S-acetyldihydrolipoyllysine is used to produce Enzyme N6-(dihydrolipoyl)lysine, acetyl-CoA.
- thiamine(1+) diphosphate is used to produce 2-(1-hydroxyethyl)thiamine diphosphate.
- 2-(1-hydroxyethyl)thiamine diphosphate is used to produce [Dihydrolipoyllysine-residue acetyltransferase] S-acetyldihydrolipoyllysine, pyruvic acid, thiamine(1+) diphosphate.
- GLO1 controls production of (R)-S-lactoylglutathione [PMID 9705294]; glutathione, methylglyoxal.
- MDH1 controls production of oxaloacetic acid [PMID 9792106, 16740313]; (S)-malic acid.
- PCK1 controls production of oxaloacetic acid, phosphoenolpyruvic acid.
- coenzyme A reacts with 5'-acetylphosphoadenosine, Homocitrate, [Dihydrolipoyllysine-residue acetyltransferase] S-acetyldihydrolipoyllysine.
- acetyl-CoA reacts with 2-oxoglutaric acid, Enzyme N6-(dihydrolipoyl)lysine, adenosine 5'-monophosphate; hydrogencarbonate [PMID 7732023, 16854592, 18455495].
- malonyl-CoA reacts with ADP, phosphoric acid.
- ferricytochrome c reacts with (R)-lactic acid, (S)-lactic acid.
- carbon dioxide reacts with pyruvic acid [PMID 10229653, 12437512]; 2-(1-hydroxyethyl)thiamine diphosphate, phosphoenolpyruvic acid.
- ADP reacts with oxaloacetic acid, phosphoenolpyruvic acid.
- glutathione reacts with methylglyoxal [PMID 9705294].
- nucleoside diphosphate reacts with phosphoenolpyruvic acid.
- Each of ferrocytochrome c, nucleoside triphosphate, hydrogencarbonate reacts with pyruvic acid.
- phosphoric acid reacts with oxaloacetic acid.
- diphosphoric acid reacts with 5'-acetylphosphoadenosine.
- pyruvic acid reacts with thiamine(1+) diphosphate.
- Enzyme N6-(lipoyl)lysine reacts with 2-(1-hydroxyethyl)thiamine diphosphate.

Genes (3): GLO1, MDH1, PCK1
Small molecules (35): (R)-S-lactoylglutathione; (R)-lactic acid; (S)-lactic acid; (S)-malic acid; 2-(1-hydroxyethyl)thiamine diphosphate; 2-oxoglutaric acid; 5'-acetylphosphoadenosine; ADP; ATP; Enzyme N6-(dihydrolipoyl)lysine; Enzyme N6-(lipoyl)lysine; Homocitrate; Lactaldehyde; [Dihydrolipoyllysine-residue acetyltransferase] S-acetyldihydrolipoyllysine; acetaldehyde; acetic acid; acetyl-CoA; adenosine 5'-monophosphate; carbon dioxide; coenzyme A; diphosphoric acid; ferricytochrome c; ferrocytochrome c; glutathione; hydrogencarbonate; malonyl-CoA; methylglyoxal; nucleoside diphosphate; nucleoside triphosphate; oxaloacetic acid; phosphoenolpyruvic acid; phosphoric acid; propane-1,2-diol; pyruvic acid; thiamine(1+) diphosphate

Pathway: Pyruvate metabolism
Linked maps: Butanoate metabolism; Fatty acid biosynthesis; Glycine, serine and threonine metabolism; Glyoxylate and dicarboxylate metabolism; Lysine biosynthesis; Nicotinate and nicotinamide metabolism; Propanoate metabolism; Synthesis and degradation of ketone bodies; Valine, leucine and isoleucine biosynthesis